OXGR1: pathway-derived functional interactions
Reactome functional interaction network. Organism: Homo sapiens.

- OXGR1 is functionally linked, without direction, to [same complex, shared input] GNAI1, GNAI2, GNAI3, GNAT3, GNB1, GNG2.
- OXGR1 is inhibited by (-) [inhibition] GPSM1, GPSM3.